Pathway: L-methionine biosynthesis via de novo pathway
Organism: Paraburkholderia xenovorans (strain LB400)

Class: Amino-acid biosynthesis

Sub-pathway: L-methionine from L-homocysteine (MetE route)
Step 1 of 1: 5-methyltetrahydropteroyltriglutamate--homocysteine methyltransferase, gene metE (Bxeno_B1738), UniProt Q13MI3, EC 2.1.1.14
  5-methyltetrahydropteroyltri-L-glutamate + L-homocysteine = tetrahydropteroyltri-L-glutamate + L-methionine [RHEA:21196]
  Cofactors: Zn(2+)
  Function: Catalyzes the transfer of a methyl group from 5-methyltetrahydrofolate to homocysteine resulting in methionine formation.
  Evidence for the pathway: by sequence model

Sub-pathway: O-succinyl-L-homoserine from L-homoserine
Step 1 of 1: Homoserine O-succinyltransferase, gene metXS (Bxeno_A0074), UniProt Q146X7, EC 2.3.1.46
  L-homoserine + succinyl-CoA = O-succinyl-L-homoserine + CoA [RHEA:22008]
  Location: Cytoplasm
  Evidence for the pathway: by sequence model
